Pathway figure: Natural products as TLR agonists and antagonists affecting various stages in the signaling pathway, including downstream molecules MyD88 and IKK
Paper: Modulation of Toll-Like Receptor Signaling in Innate Immunity by Natural Products. Luxi Chen, et al. Int Immunopharmacol. ;37:65-70. PMC4916003, F1
Text mining of the figure suggests these Homo sapiens genes: TRAF6, TLR1, TLR6, TLR2, TLR4, TLR9

Caption: Natural products as TLR agonists and antagonists affecting various stages in the signaling pathway, including downstream molecules MyD88 and IKK. Agonist activity is shown in green while antagonist or inhibitory activity is shown in red. In particular, natural TLR agonists/antagonists are shown for TLRs 1, 2, 4, 6, and 9. TLR, Toll-like Receptor; TIR, Toll/IL-1R; TIRAP, Toll-Interleukin 1 Receptor domain containing Adaptor Protein; MyD88, Myeloid differentiation primary response gene 88; IRAK, Interleukin-1 Receptor Associated Kinase; TRAF, TNF (Tumor Necrosis Factor) Receptor Associated Factors; IKK, Inhibitor of nuclear factor κB Kinase complex; NF-κB, Nuclear factor-κB.
